A KEGG ortholog group

This ortholog is small Cajal body-specific RNA 3.
KEGG ortholog K28401
Symbol: SCARNA3

[Genes in model organisms]
Homo sapiens (human): SCARNA3
